MNXR107628: S-adenosyl-L-methionine:protein-L-histidine N-tele-methyltransferase

Reaction: S-adenosyl-L-homocysteine (MNXM1102167) + H(+) (MNXM1) + Protein N(tau)-methyl-L-histidine (MNXM732492) = S-adenosyl-L-methionine (MNXM1363767) + Protein histidine (MNXM3704)
Mass and charge balanced.
EC numbers: 2.1.1.85 (protein-histidine N-methyltransferase)

The same reaction in each source database:
- KEGG R02627 (S-adenosyl-L-methionine:protein-L-histidine N-tele-methyltransferase): S-Adenosyl-L-methionine + Protein histidine <=> S-Adenosyl-L-homocysteine + Protein N(tau)-methyl-L-histidine
- ModelSEED rxn06199 (S-Adenosyl-L-methionine:protein-L-histidine N-tele-methyltransferase; R02627): S-Adenosyl-L-methionine + Protein histidine = S-Adenosyl-homocysteine + H+ + Protein Ntau-methyl-L-histidine
